Reaction catalysed:
- Hydrolysis of proteins with broad specificity

Swiss-Prot proteins (1 in 1 organisms):
- Cucumis melo (Muskmelon): Q39547

This is EC 3.4.21.25, cucumisin.
Class: Hydrolases (EC 3.-.-.-) > Acting on peptide bonds (peptidases) (EC 3.4.-.-) > Serine endopeptidases (EC 3.4.21.-)
Comments:
- From the sarcocarp of the musk melon (Cucumis melo).
- Other endopeptidases from plants, which are less well characterized but presumably of serine-type, include euphorbain from Euphorbia cerifera, solanain from horse-nettle Solanum elaeagnifolium, hurain from Hura crepitans and tabernamontanain from Tabernamontana grandiflora.
- Belongs to peptidase family S8.
